# rno-miR-547-5p

Organism: Rattus norvegicus
Source: miRTarBase
Content: experimentally tested microRNA to target interactions; genes are those of the organism named

Repressed targets with strong evidence (2):
- Il33 (interleukin 33): Luciferase reporter assay, Western blotting, qRT-PCR; PMID 32513089
- ST2: Luciferase reporter assay, Western blotting, qRT-PCR; PMID 32513089
